Pathway: isopentenyl diphosphate biosynthesis via DXP pathway
Organism: Xanthomonas euvesicatoria pv. vesicatoria (strain 85-10) (Xanthomonas campestris pv. vesicatoria)

Class: Isoprenoid biosynthesis

Sub-pathway: isopentenyl diphosphate from 1-deoxy-D-xylulose 5-phosphate
Step 1 of 6: 1-deoxy-D-xylulose 5-phosphate reductoisomerase, gene dxr (XCV1472), UniProt Q3BVL0, EC 1.1.1.267
  1-deoxy-D-xylulose 5-phosphate + NADPH + H(+) => 2-C-methyl-D-erythritol 4-phosphate + NADP(+) [RHEA:13717]
  Cofactors: Mg(2+), Mn(2+)
  Evidence for the pathway: by sequence model
Step 2 of 6: 2-C-methyl-D-erythritol 4-phosphate cytidylyltransferase, gene ispD (XCV1754), UniProt Q3BUS8, EC 2.7.7.60
  2-C-methyl-D-erythritol 4-phosphate + CTP + H(+) = 4-CDP-2-C-methyl-D-erythritol + diphosphate [RHEA:13429]
  Function: Catalyzes the formation of 4-diphosphocytidyl-2-C-methyl-D-erythritol from CTP and 2-C-methyl-D-erythritol 4-phosphate (MEP).
  Evidence for the pathway: by sequence model
Step 3 of 6: 4-diphosphocytidyl-2-C-methyl-D-erythritol kinase, gene ispE (XCV0979), UniProt Q3BX03, EC 2.7.1.148
  4-CDP-2-C-methyl-D-erythritol + ATP = 4-CDP-2-C-methyl-D-erythritol 2-phosphate + ADP + H(+) [RHEA:18437]
  Evidence for the pathway: by sequence model
Step 4 of 6: 2-C-methyl-D-erythritol 2,4-cyclodiphosphate synthase, gene ispF (XCV1755), UniProt Q3BUS7, EC 4.6.1.12
  4-CDP-2-C-methyl-D-erythritol 2-phosphate = 2-C-methyl-D-erythritol 2,4-cyclic diphosphate + CMP [RHEA:23864]
  Cofactors: a divalent metal cation
  Function: Involved in the biosynthesis of isopentenyl diphosphate (IPP) and dimethylallyl diphosphate (DMAPP), two major building blocks of isoprenoid compounds. Catalyzes the conversion of 4-diphosphocytidyl-2-C-methyl-D-erythritol 2-phosphate (CDP-ME2P) to 2-C-methyl-D-erythritol 2,4-cyclodiphosphate (ME-CPP) with a corresponding release of cytidine 5-monophosphate (CMP).
  Evidence for the pathway: by sequence model
Step 5 of 6: 4-hydroxy-3-methylbut-2-en-1-yl diphosphate synthase (flavodoxin), gene ispG (XCV1829), UniProt Q3BUK3, EC 1.17.7.3
  (2E)-4-hydroxy-3-methylbut-2-enyl diphosphate + oxidized [flavodoxin] + H2O + 2 H(+) = 2-C-methyl-D-erythritol 2,4-cyclic diphosphate + reduced [flavodoxin] [RHEA:43604]
  Cofactors: [4Fe-4S] cluster
  Function: Converts 2C-methyl-D-erythritol 2,4-cyclodiphosphate (ME-2,4cPP) into 1-hydroxy-2-methyl-2-(E)-butenyl 4-diphosphate.
  Evidence for the pathway: by sequence model
Step 6 of 6: 4-hydroxy-3-methylbut-2-enyl diphosphate reductase, gene ispH (XCV1292), UniProt Q3BW40, EC 1.17.7.4
  isopentenyl diphosphate + 2 oxidized [2Fe-2S]-[ferredoxin] + H2O = (2E)-4-hydroxy-3-methylbut-2-enyl diphosphate + 2 reduced [2Fe-2S]-[ferredoxin] + 2 H(+) [RHEA:24488]
  dimethylallyl diphosphate + 2 oxidized [2Fe-2S]-[ferredoxin] + H2O = (2E)-4-hydroxy-3-methylbut-2-enyl diphosphate + 2 reduced [2Fe-2S]-[ferredoxin] + 2 H(+) [RHEA:24825]
  Cofactors: [4Fe-4S] cluster
  Function: Catalyzes the conversion of 1-hydroxy-2-methyl-2-(E)-butenyl 4-diphosphate (HMBPP) into a mixture of isopentenyl diphosphate (IPP) and dimethylallyl diphosphate (DMAPP). Acts in the terminal step of the DOXP/MEP pathway for isoprenoid precursor biosynthesis.
  Evidence for the pathway: by sequence model
